T 1095
Homo sapiens, Comparative Toxicogenomics Database, MeSH C121396

T 1095 results in decreased activity of protein:
- SLC5A2 (PMID 21128592)
